L 644698
Homo sapiens, Comparative Toxicogenomics Database, MeSH C112355

Interactions in context:
- L 644698 binds to and results in increased activity of PTGDR protein (PMID 9579725)
- L 644698 inhibits the reaction [Prostaglandin D2 binds to PTGDR protein] (PMID 9579725)

Effects on cell and tissue processes:
- L 644698 binds to and results in increased cAMP biosynthetic process, in HEK293 Cells (PMID 9579725)
